3-Oxo-5-Beta-Steroids (cpd22046) in ModelSEED biochemistry

formula C19H29OR, charge 0; SMILES *C1CCC2C3CC[C@@H]4CC(=O)CCC4(C)C3CCC12C

Synonyms: 3-oxo-5beta steroid; 3-oxo-5beta steroids; 3-oxo-5beta- steroid; 3-oxo-5beta- steroids; 3-oxo-5beta-steroids; a 3-oxo-5beta-steroid

MetaCyc 3-Oxo-5-Beta-Steroids; ChEBI 1624

Consumed in:
- 3-Oxo-5-Beta-Steroids + Acceptor <=> 3-Oxo-Delta-4-Steroids + Donor-H2 (rxn17768, EC 1.3.99.6)
- 3-Oxo-5-Beta-Steroids + Sulfur-Acceptors <=> 2 H+ + 3-Oxo-Delta-4-Steroids + Donor-H2 (rxn49602)
- NADP + 3-Oxo-5-Beta-Steroids <=> NADPH + H+ + 3-Oxo-Delta-4-Steroids (rxn53697)